Phc2: innate immunity interactions
Curated in InnateDB. Organism: Mus musculus.

- Cdkn2a interacts with Phc2 (physical association; Cdkn2a dna). chromatin immunoprecipitation assay, fibroblast, embryonic fibroblast cell line, PMID 16024804
- Phc1 interacts with Phc2 (physical association). affinity chromatography technology, PMID 16024804; anti bait coimmunoprecipitation, embryo, PMID 16024804
- Phc2 interacts with Hoxb7 (physical association; Hoxb7 dna). chromatin immunoprecipitation assay, embryo, PMID 16024804
- Phc2 interacts with Hoxb8 (physical association; Hoxb8 dna). chromatin immunoprecipitation assay, embryo, PMID 16024804
- Phc2 interacts with Pcgf2 (physical association). two hybrid, PMID 12034499; two hybrid, PMID 12183370; affinity chromatography technology, PMID 16024804; anti bait coimmunoprecipitation, Embryo, PMID 16024804; affinity chromatography technology, PMID 12034499
- Phc2 interacts with Rnf2 (physical association). affinity chromatography technology, PMID 16024804; affinity chromatography technology, PMID 20471950; affinity chromatography technology, PMID 17296600; anti bait coimmunoprecipitation, Embryo, PMID 16024804; pull down, PMID 16359901; two hybrid, PMID 9627119; affinity chromatography technology, PMID 22496869